Phosphorylated TIP41 (Type 2A phosphatase activator TIP41, TIP41, UniProt Q12199)

Organism: Saccharomyces cerevisiae S288C
Cofactors: Phosphate

Function:
Involved in negative regulation of the TOR signaling pathway in response to type of available nitrogen source. Indirectly activates the PP2A phosphatase SIT4 via interaction with its suppressor TAP42. This interaction is enhanced under nitrogen limitation conditions. Also has a role in regulation of NPR1 in response to nitrogen limitation.

Reactions it takes part in:
Type 2A phosphatase activator TIP41 + Phosphate => Phosphorylated TIP41; catalysed by Serine/threonine-protein kinase TOR
Phosphorylated TIP41 => Type 2A phosphatase activator TIP41 + Phosphate; catalysed by Serine/threonine-protein phosphatase PP1-1